MNXR187122: formate--tetrahydrofolate ligase

Reaction: a tetrahydrofolate + formate + ATP = ADP + phosphate
Not balanced or not checked.
EC numbers: 6.3.4.3 (formate--tetrahydrofolate ligase)

The same reaction in each source database:
- ModelSEED rxn46861: ATP + Formate + THF-GLU-N = ADP + Phosphate
